AMN (amnionless homolog (mouse))
Signalling relations curated in SPIKE. Organism: Homo sapiens.

Upstream: CREB1 activates (+) AMN by transcription regulation. CREB1 TF target genes [Sherman 2010, PMID 20864035]
Upstream: MYC activates (+) AMN by transcription regulation. MYC putative target genes [Zeller 2006, PMID 17093053]